Pathway figure: Musashi1 signaling in mammary progenitor cell proliferation
Paper: Musashi1 Modulates Mammary Progenitor Cell Expansion through Proliferin-Mediated Activation of the Wnt and Notch Pathways . Xiao-Yang Wang, et al. Mol Cell Biol. 2008 Jun;28(11):3589-3599. PMC2423292, F6
Text mining of the figure suggests these Homo sapiens genes: NUMB, DKK3, CTNNB1, HES1, CCND1, CCND2, MSI1

Caption: Musashi1 signaling in mammary progenitor cell proliferation. Msi1 blocks translation of two known targets in mammalian cells, Numb and p21Cip1. The present study indicates that Msi1 inhibits DKK3 protein secretion and mRNA levels, but it is unknown if this occurs by interference with nuclear processing and/or translation. Inhibition of Numb expression increases intracellular Notch and Notch-dependent transcription of genes such as the Delta1, Jagged1, Notch1, Hes1, and cyclin D1 genes. Inhibition of p21Cip1 relieves its inhibitory effect on cyclin D-dependent protein kinases to increase G1/S transit through the cell cycle. Loss of DKK3 expression activates the Wnt pathway, resulting in increased nuclear localization of β-catenin and transcription of β-catenin/TCF-dependent target genes such as the cyclin D1 and D2 and PLF1 genes, and possibly the Msi1 gene itself. PLF1 activates ERK, presumably through the IGF2R, which in turn inhibits GSK3β to further increase activation of the Notch and Wnt pathways through an autoregulatory loop. The net result of these processes is the stimulation of mammary progenitor cell proliferation. Dashed lines indicate inhibition; solid lines indicate stimulation.
